Gap junction degradation

Organism: Homo sapiens
Source: Reactome R-HSA-190873

The half-life of Cx is very short (1 to 5h) compared to other junctional proteins (Laird et al., 1995 ; Fallon and Goudenough, 1981). Connexins are targeted for degradation by the proteasome and the lysosome. Degradation appears to involve the phosphorylation of Connexins as well as their interactions with other proteins (Piehl et al., 2007).
References, PMID: 17108328, 8522583, 7287816

Parent pathway: Gap junction trafficking
Child pathways:
- Formation of annular gap junctions

Steps in order:

Reaction 1: Internalization of gap junction plaques
Planar gap junction plaques associated with Dab2 and Dynamin [plasma membrane] + MYO6 [plasma membrane] -> Invaginating gap junction plaques [lysosomal membrane]
GJ plaques, clusters of GJ channels, can be internalized to form large, double-membrane vesicles (aka AGJs). Internalized AGJ vesicles subdivide into smaller vesicles that are subsequently degraded by endo/lysosomal pathways (Piehl et al., 2007).
Where:
  Planar gap junction plaques associated with Dab2 and Dynamin = complex of Dynamin, planar gap junction plaques associated with Dab2
  Dynamin = any of DNM1, DNM2
  planar gap junction plaques associated with Dab2 = complex of DAB2, planar gap junction plaques
  planar gap junction plaques = complex of F-actin, gap junction plaque, AP2M1, Clathrin
  gap junction plaque = complex of 10 Junctional channel
  Junctional channel = complex of 2 Hemi-channels
  Hemi-channels = any of Connexin 43 hemi-channel
  Connexin 43 hemi-channel = complex of 6 GJA1
  Clathrin = complex of Clathrin light chains, Clathrin heavy chain
  Clathrin light chains = any of CLTA, CLTB
  Clathrin heavy chain = any of CLTCL1, CLTC
  Invaginating gap junction plaques = complex of Dynamin, planar gap junction plaques containing Dab2, MYO6
  planar gap junction plaques containing Dab2 = complex of DAB2, junctional plaque prior to invagination
  junctional plaque prior to invagination = complex of F-actin, Clathrin, gap junction plaque, AP2M1
References, PMID: 17108328
Follows, from another pathway: Dynamin is recruited to the gap junction plaque (in Formation of annular gap junctions)
Next: step 2

Reaction 2: Lysosomal degradation of gap junction plaques (degradation)
Invaginating gap junction plaques -> (degraded)
Location: lysosomal membrane
Internalized GJ plaques are degraded by lysosomes. Lysosomal degradation appears to be the most common pathway of GJ degradation. (Qin et al., 2003; Grinzberg and Gilula., 1979 ; Berthoud et al., 2004 ; and Leithe et al., 2006).
References, PMID: 12767974, 437313, 16162097, 15094346

Genes (sub-pathways included) (10): AP2M1, CLTA, CLTB, CLTC, CLTCL1, DAB2, DNM1, DNM2, GJA1, MYO6